A schematic pathway for O-antigen synthesis in S
Progress in Our Understanding of Wzx Flippase for Translocation of Bacterial Membrane Lipid-Linked Oligosaccharide. Yaoqin Hong, et al. J Bacteriol. 2018 Jan 1;200(1):e00154-17. PMC5717161, F1

A schematic pathway for O-antigen synthesis in S. enterica group B1. Step 1, transfer by initial transferase WbaP of galactose-1-phosphate (Gal-P) to Und-P to give Und-PP-linked Gal, followed by glycosyltransferases WbaN, WbaU, and WbaV that build the remainder of the O unit sequentially; step 2, Wzx translocation of the O unit across the membrane; step 3, polymerization at the reducing end of a growing Und-PP-linked O-unit polymer by Wzy, in effect extending the chain length by one for each cycle, with a modal chain length distribution for O antigen achieved by interaction between Wzy and Wzz; step 4, ligation catalyzed by WaaL, the reaction that incorporates O antigen into LPS.
